MNXR206416: reaction in the MetaNetX namespace

Reaction: diphosphate + 1-(5-Phosphoribosyl)-AMP + H(+) = 1-(5-Phosphoribosyl)-ATP + H2O
Mass and charge balanced.
Compounds:
- diphosphate (MNXM11; chebi:33019), HO7P2, charge -3, SMILES [H]OP(=O)([O-])OP(=O)([O-])[O-]
- 1-(5-Phosphoribosyl)-AMP (MNXM1560727; vmhM:prbamp), C15H19N5O14P2, charge -4, SMILES [H]/N=C1/C2=C(N=CN1[C@@H]1O[C@H](COP(=O)([O-])[O-])[C@@H](O)[C@H]1O)N([C@@H]1O[C@H](COP(=O)([O-])[O-])[C@@H](O)[C@H]1O)C=N2
- H(+) (MNXM1; mnx:PROTON), H, charge 1, SMILES [H+]
- 1-(5-Phosphoribosyl)-ATP (MNXM1560728; vmhM:prbatp), C15H19N5O20P4, charge -6, SMILES [H]/N=C1/C2=C(N=CN1[C@@H]1O[C@H](COP(=O)([O-])[O-])[C@@H](O)[C@H]1O)N([C@@H]1O[C@H](COP(=O)([O-])OP(=O)([O-])OP(=O)([O-])[O-])[C@@H](O)[C@H]1O)C=N2
- H2O (WATER; mnx:WATER), H2O, charge 0, SMILES [H]O[H]

The same reaction in each source database:
- VMH PRATPP: Water + 1-(5-Phosphoribosyl)-ATP => h + Diphosphate + 1-(5-Phosphoribosyl)-AMP
